PAK2 (p21 (RAC1) activated kinase 2)
Homo sapiens, Phospho.ELM

Substrates and sites (3):
- MYL9 (myosin light chain 9): S20
- NF2 (NF2, moesin-ezrin-radixin like (MERLIN) tumor suppressor): S518
- PRL (prolactin): S207
